Saccharomyces cerevisiae S288C: enzymatic reactions outside pathways, EC 2.6

Source: YeastPathways

Reactions:
- L-glutamate + pyruvate <=> 2-oxoglutarate + L-alanine (EC 2.6.1.2; RXN-13698)
   enzyme: alanine transaminase, encoded by ALT1 (YLR089C), ALT2 (YDR111C)
- 4-phosphooxy-L-threonine + 2-oxoglutarate <=> (3R)-3-hydroxy-2-oxo-4 phosphooxybutanoate + L-glutamate (EC 2.6.1.52; PSERTRANSAMPYR-RXN)
   enzyme: phosphoserine transaminase, gene not recorded
- L-methionine + keto-phenylpyruvate <=> 4-(methylsulfanyl)-2-oxobutanoate + L-phenylalanine (EC 2.6.1.28; RXN-7708)
   enzyme: L-phenylalanine:2-oxo-4-methylthiobutanoate aminotransferase, encoded by ARO9 (YHR137W); evidence: experimental, PMID 9491082
   enzyme: L-phenylalanine:2-oxo-4-methylthiobutanoate aminotransferase, encoded by ARO8 (YGL202W); cofactors: pyridoxal 5'-phosphate; evidence: experimental, PMID 9491082
